Pathway figure: Novel universal mechanism of immunosuppressive A151 ODN
Paper: A suppressive oligodeoxynucleotide expressing TTAGGG motifs modulates cellular energetics through the mTOR signaling pathway. Volkan Yazar, et al. Int Immunol. 2020 Jan;32(1):39-48. PMC7185194, F6
Automatic matches of the figure's words to Homo sapiens gene names (unchecked): RICTOR, STAT3, PDPK1, RHEB, MYC

Caption: A novel universal mechanism of immunosuppressive A151 ODN. Microarray transcriptome analyses, flow cytometric investigations, immunoblotting and qPCR experiments collectively revealed that immunosuppressive A151 ODN down-regulates PI3K/AKT pathway elements, mTOR complexes and their downstream targets.
